MNXR203778: reaction in the MetaNetX namespace

Reaction: UTP + amikacin = diphosphate + 4'-uridylylamikacin
Mass and charge balanced.

The same reaction in each source database:
- Rhea 83739: amikacin + UTP = 4'-uridylylamikacin + diphosphate
